# JAK3 inhibitor 34
Type: synthetic organic

Targets:
Janus kinase 1 [JAK1] (inhibitor, inhibition; pIC50 5.5; human; PMID 30423248)
Janus kinase 2 [JAK2] (inhibitor, inhibition; pIC50 5.2; human; PMID 30423248)
Janus kinase 3 [JAK3] (inhibitor, inhibition, selective; pIC50 7.3; human; PMID 30423248)
tyrosine kinase 2 [TYK2] (inhibitor, inhibition; pIC50 5.0; human; PMID 30423248)